Organism: Homo sapiens

Regulation collected from pathway and interaction resources:
- E2F1 (Transcription factor E2F1) induces transcription of [this gene product] [TransmiR; PMID 20404092, 21454377, 27356624]
- MYC (Myc proto-oncogene protein) represses transcription of [this gene product] [TransmiR; PMID 18066065, 19211792, 24704828]
- E2F3 (Transcription factor E2F3) induces transcription of [this gene product] [TransmiR; PMID 20404092]
- E2F7 (Transcription factor E2F7) represses transcription of [this gene product] [TransmiR; PMID 26397135]
- KLF4 (Krueppel-like factor 4) induces transcription of [this gene product] [TransmiR; PMID 23867820]
- MAX (Protein max) represses transcription of [this gene product] [TransmiR; PMID 24704828]
- MYB (Transcriptional activator Myb) induces transcription of [this gene product] [TransmiR; PMID 18818396]
- PAX5 (Paired box protein Pax-5) represses transcription of [this gene product] [TransmiR; PMID 23995789]
- PRKCA (Protein kinase C alpha type) represses transcription of [this gene product] [TransmiR; PMID 19117988]
- REPIN1 (DNA-binding protein REPIN1) represses transcription of [this gene product] [TransmiR; PMID 24285725]
- STAT3 (Signal transducer and activator of transcription 3) induces transcription of [this gene product] [TransmiR; PMID 23725032]
- STAT5A (Signal transducer and activator of transcription 5A) represses transcription of [this gene product] [TransmiR; PMID 20008792]
- TP53 (Cellular tumor antigen p53) induces transcription of [this gene product] [TransmiR; PMID 21205967]

Target: hsa-miR-15a-5p
Identifier: MIMAT0000068